Reaction: dATP:D-hexose 6-phosphotransferase
KEGG reaction R02868

[Equation]
dATP + D-Sorbitol <=> dADP + Sorbitol 6-phosphate

[Compounds]
  dATP (C00131, C10H16N5O12P3)
  dADP (C00206, C10H15N5O9P2)
  D-Sorbitol (C00794, C6H14O6)
  Sorbitol 6-phosphate (C01096, C6H15O9P)

[Substrate-product pairs]
  dATP / dADP (RC00002)
  D-Sorbitol / Sorbitol 6-phosphate (RC00017)

[Enzymes]
  hexokinase (EC 2.7.1.1)
